Organism: Homo sapiens
Source: CollecTRI2
Regulator class: DNA-binding transcription factor
Content: signed links from curated resources and from text mining of abstracts (ExTRI2); counts in brackets are statements of an increase or a decrease

Repressed targets (1):
- CTNNB1 (catenin beta 1): ExTRI2; PMID 33811421

Regulator: DZIP1 (DAZ interacting zinc finger protein 1)
